CUL3/KLHL6/RBX1 complex ubiquitinates RC3H2 leading to its proteasomal degradation (Human)
Organism: Homo sapiens
Type: Gene Ontology causal activity model
Gene products: CUL3, KLHL6, RBX1, RC3H2

Activities:
1. ubiquitin ligase complex scaffold activity, enabled by CUL3 [direct assay: PMID 15601839]
   input: KLHL6 [PMID 29695787]
   occurs in: cytoplasm [PMID 28395323]
   part of: proteasome-mediated ubiquitin-dependent protein catabolic process [PMID 29769719]
   directly positively regulates (+) step 2 (KLHL6 ubiquitin-like ligase-substrate adaptor activity) [direct assay: PMID 15601839]

2. ubiquitin-like ligase-substrate adaptor activity, enabled by KLHL6 [direct assay: PMID 29695787]
   input: RBX1 [PMID 29695787]; RC3H2 [PMID 29695787]
   occurs in: cytoplasm [PMID 38630892]
   part of: proteasome-mediated ubiquitin-dependent protein catabolic process [PMID 29695787]
   directly positively regulates (+) step 3 (RBX1 ubiquitin protein ligase activity) [direct assay: PMID 29695787]

3. ubiquitin protein ligase activity, enabled by RBX1 [direct assay: PMID 23453970]
   input: RC3H2 [PMID 30442766]
   occurs in: cytoplasm [PMID 27708159]
   part of: proteasome-mediated ubiquitin-dependent protein catabolic process [PMID 10230407]
   directly negatively regulates (-) step 4 (RC3H2 RNA binding) [direct assay: PMID 23453970]

4. RNA binding, enabled by RC3H2 [direct assay: PMID 29695787]
   occurs in: cytoplasm [PMID 20412057]
   part of: ubiquitin-dependent protein catabolic process [GO_REF:0000033]